estradiol-17 beta-glucuronide
Canis lupus familiaris, Comparative Toxicogenomics Database, MeSH C025483

Interactions in context:
- SLCO1B3 protein results in increased transport of estradiol-17 beta-glucuronide (PMID 20079461)
